RHEA:30627: ketol-acid reductoisomerase (NAD(+))

Enzyme classification: EC 1.1.1.382, ketol-acid reductoisomerase (NAD(+)); EC 1.1.1.383, ketol-acid reductoisomerase [NAD(P)(+)]
Equation: (2R)-2,3-dihydroxy-3-methylbutanoate + NAD(+) = (2S)-2-acetolactate + NADH + H(+)
Left side:
- (2R)-2,3-dihydroxy-3-methylbutanoate [(R)-2,3-dihydroxy-3-methylbutanoate]: CHEBI:49072; formula C5H9O4, charge -1; SMILES CC(C)(O)[C@@H](O)C(=O)[O-]
- NAD(+) [NAD(1−)]: CHEBI:57540; formula C21H26N7O14P2, charge -1; SMILES NC(=O)c1ccc[n+]([C@@H]2O[C@H](COP(=O)([O-])OP(=O)([O-])OC[C@H]3O[C@@H](n4cnc5c(N)ncnc54)[C@H](O)[C@@H]3O)[C@@H](O)[C@H]2O)c1
Right side:
- (2S)-2-acetolactate [(2S)-2-hydroxy-2-methyl-3-oxobutanoate]: CHEBI:58476; formula C5H7O4, charge -1; SMILES CC(=O)[C@](C)(O)C(=O)[O-]
- NADH [NADH(2−)]: CHEBI:57945; formula C21H27N7O14P2, charge -2; SMILES NC(=O)C1=CN([C@@H]2O[C@H](COP(=O)([O-])OP(=O)([O-])OC[C@H]3O[C@@H](n4cnc5c(N)ncnc54)[C@H](O)[C@@H]3O)[C@@H](O)[C@H]2O)C=CC1
- H(+) [hydron]: CHEBI:15378; formula H, charge 1; SMILES [H+]
Reaction SMILES (left to right): CC(C)(O)[C@@H](O)C(=O)[O-].NC(=O)C1=CC=C[N+]([C@@H]2O[C@H](COP(=O)([O-])OP(=O)([O-])OC[C@H]3O[C@@H](N4C=NC5=C4N=CN=C5N)[C@H](O)[C@@H]3O)[C@@H](O)[C@H]2O)=C1>>CC(=O)[C@](C)(O)C(=O)[O-].NC(=O)C1=CN([C@@H]2O[C@H](COP(=O)([O-])OP(=O)([O-])OC[C@H]3O[C@@H](N4C=NC5=C4N=CN=C5N)[C@H](O)[C@@H]3O)[C@@H](O)[C@H]2O)C=CC1.[H+]
Status: approved, chemically balanced.
Cross-references: KEGG R10916; MetaCyc RXN-16060; MetaCyc RXN-16061

Enzymes curated in Swiss-Prot (8 proteins, 8 organisms):
- Archaeoglobus fulgidus (strain ATCC 49558 / DSM 4304 / JCM 9628 / NBRC 100126 / VC-16): ilvC, Ketol-acid reductoisomerase (NAD(P)(+)) (O28294; experimental; PMID:25172159)
- Desulfosudis oleivorans (strain DSM 6200 / JCM 39069 / Hxd3) (Desulfococcus oleovorans): Dole_2039, Ketol-acid reductoisomerase (NAD(+)) (A8ZTR0; experimental; PMID:25172159)
- Hydrogenobaculum sp. (strain Y04AAS1): ilvC, Ketol-acid reductoisomerase (NAD(P)(+)) (B4U6I9; experimental; PMID:25172159)
- Ignisphaera aggregans (strain DSM 17230 / JCM 13409 / AQ1.S1): ilvC, Ketol-acid reductoisomerase (NAD(P)(+)) (E0SRA9; experimental; PMID:25172159, PMID:26644020)
- Metallosphaera sedula (strain ATCC 51363 / DSM 5348 / JCM 9185 / NBRC 15509 / TH2): ilvC, Ketol-acid reductoisomerase (NAD(P)(+)) (A4YI15; experimental; PMID:25172159)
- Syntrophomonas wolfei subsp. wolfei (strain DSM 2245B / Goettingen): ilvC, Ketol-acid reductoisomerase (NAD(P)(+)) (Q0AV19; experimental; PMID:25172159)
- Thermacetogenium phaeum (strain ATCC BAA-254 / DSM 26808 / PB): ilvC, Ketol-acid reductoisomerase (NAD(+)) (K4LVZ1; experimental; PMID:25172159)
- Uncultured archaeon GZfos26G2: ilvC, Ketol-acid reductoisomerase (NAD(+)) (Q64BR7; by similarity)

Literature: PMID:26644020, PMID:25172159
